Reaction catalysed:
- dTDP-4-dehydro-6-deoxy-alpha-D-glucose = dTDP-3,4-didehydro-2,6-dideoxy-alpha-D-glucose + H2O
Rhea reactions: dTDP-4-dehydro-6-deoxy-alpha-D-glucose = dTDP-3,4-didehydro-2,6-dideoxy-alpha-D-glucose + H2O (RHEA:47972)
Pathways recorded on its proteins:
- Antibiotic biosynthesis (2)
- Antibiotic biosynthesis; granaticin biosynthesis (1)

Swiss-Prot proteins (4 in 4 organisms):
- Amycolatopsis orientalis (Nocardia orientalis): evaA (O52793)
- Saccharopolyspora spinosa: spnO (Q9ALN6)
- Streptomyces antibioticus: oleV (Q9RR31)
- Streptomyces violaceoruber: gra-orf27 (Q9ZA32)

This is EC 4.2.1.159, dTDP-4-dehydro-6-deoxy-alpha-D-glucopyranose 2,3-dehydratase.
Class: Lyases (EC 4.-.-.-) > Carbon-oxygen lyases (EC 4.2.-.-) > Hydro-lyases (EC 4.2.1.-)
Comments:
- The enzyme participates in the biosynthesis of several deoxysugars, including beta-L-4-epi-vancosamine, alpha-L-megosamine, L- and D-olivose, D-oliose, D-mycarose, forosamine and beta-L-digitoxose.
- In vitro the intermediate can undergo a spontaneous decomposition to maltol.
